Compound: Ferroxamine
KEGG compound C07597
Also called: Ferrioxamine; Desferal-iron(III)

## Properties
Formula: C25H45FeN6O8
Exact mass: 613.2648
Mol weight: 613.51

## Classification
Lipids > FA  Fatty acyls > FA08 Fatty amides > FA0802 N-acyl amines

## Cross-references
CAS: 14836-73-8
PubChem: 9799
ChEBI: 5044
LIPIDMAPS: LMFA08020175
PDB-CCD: 0UE[PDBj] BJ5[PDBj]
